FOSL1P1 (Homo sapiens): relations recorded in Comparative Toxicogenomics Database

FOSL1P1 is affected by S-(1,2-dichlorovinyl)-L-cysteine [PMID 35811015]; lipopolysaccharide [PMID 35811015].